GINsim logical model, repository ozlembahar/devo-logic: NeuroModel_to_upload


Species
- Epidermal growth factor receptor: symbol Egfr; levels 0-1; fixed. DER (Drosophila Epidermal growth factor Receptor homolog), has been shown to fulfill multiple roles during  development. In the embryo, it plays a role in the establishment of ventral ectodermal fates and differentiation of the midline glial cells (Raz and Shilo, 1991, 1992), Malpighian tubule development (Baumann and Skaer, 1993), germ-band retraction, and head development (Schejter and Shilo, 1989; Clifford and Schiipbach 1990).  During imaginal disc development, DER was shown to be essential for the proliferation of disc cells (Clifford and  Schfpbach, 1990), vein and bristle formation in t
- pGro: levels 0-1
- Wg: levels 0-1; fixed
- Hh: levels 0-1; fixed
- Dr: levels 0-1. ﻿where the msh domain is patterned due to repression of dpp  Transient: The initial msh expression in the dorsal neuroectoderm was transient and largely disappeared by late stage 9  ﻿Strong repression of ind in dorsal neuro- ectodermal cells near the epidermal source of Dpp relieves Ind-dependent repression ofmsh in adorsal-most stripe ofneuroectodermal cells. Con- sistent with these genetic findings, biochemical studies have identified SEs mediating BMP re- pression in cis-regulatory modules (CRMs) of the msh versus ind genes. Mad/Med/Shn complexes bind with higher affinity to an SE site in t
- ind: levels 0-1
- vnd: levels 0-1. ﻿﻿vnd begins to exert its influence on Nb specification as early as the proneural cluster ﻿stage as, in addition to activation of AS-C (Skeath et al. 1994), it also controls activation of two other genes, hkb and svp, in the proneural clusters.   We find that in vnd embryos, intermediate column markers are ectopically expressed in the ventral column. Ind is detected in both ventral and intermediate column neuroectoderm (Fig. 3B; Table 1) and neuroblasts (Fig. 3E; Table 1), although because some ventral neuroblasts do not form in vnd embryos, the intermediate column neu- roblasts often shift to
- en: levels 0-1
- wg: levels 0-1. ﻿Li, X,, and Nol], M. (2993). Role of the goosebezry gene in Drosw~hila ernbryos: Maintenance of wiug/es's expression by a wingles.~-gooseb¢r±y autoregulatory loop. EMBO [ 12, 4499-- 4509.
- gsb: levels 0-1. ﻿Li, X,, and Nol], M. (2993). Role of the goosebezry gene in Drosw~hila ernbryos: Maintenance of wiug/es's expression by a wingles.~-gooseb¢r±y autoregulatory loop. EMBO [ 12, 4499-- 4509.  ﻿The gsb locus contains two genes, gsb-distal (gsb-d) and gsb-proximal (gsb-p), that encode nuclear homeodomain/paired box transcription factors (Bopp et al., 1986). Both gsb genes are expressed in neuroectoderm and neuroblasts of row 5 and row 6, as well as in NB 7-1 (Gutjahr et al., 1993; Zhang et al., 1994; Broadus et al., 1995). gsb is required to maintain wg expression in row 5 (Li and Noll, 1993), and
- svp: levels 0-1. ﻿vnd controls activation of two other genes, hkb and svp, in the proneural clusters doi:10.1101/gad.12.22.3613Genes & Dev. 1998. 12: 3613-3624Cold Spring Harbor Laboratory Press ﻿normal svp expression is lack- ing in the mutant in the ventral proneural cluster c5-2 (A,B), also lacking is a svp- expressing Nb 5-2 (C,D); at stage 10, all the svp-expressing ventral Nbs 4-1, 5-2, and 7-1 are missing (E,F).  ﻿Gsb: the row 5 neuroblast 5-2 (arrowhead) expresses svp-lacZ (c) and divides asymmetrically (inset, c) multiple times. In gsb- embryos, both row 3 (arrow) and row 5 (arrowhead) medial neurobla
- ac: levels 0-1. ﻿﻿﻿﻿Arm and dTcf regulate the transcriptional activation of numerous target genes such as ﻿achaete (ac) (https://doi.org/10.1371/journal.pone.0003893)  Achaete (Ac) is repressed in the neurecto- derm and neuroblasts by Ind. We find that the ac protein is first expressed in a segmentally repeating pattern of clusters of 5-7 ectodermal cells arranged in columns along the ventral neuroectoderm. Even though 5-7 cells initially express ac protein only one, the NB, retains ac protein expression, while the other cells rapidly lose ac protein expression.    Genetic interaction and molecular experiment
- NB7_4: levels 0-1. Beginning at stage 10, msh expression was re-initiated in many dorsal S3-S5 NBs and their putative neuroectodermal proneural clusters
- NB7_1: levels 0-1. ﻿Targeted ectopic expression of Vnd promotes ventral-like fates in intermediate and dorsal Nbs and in their progeny
- NB5_6: levels 0-1
- NB5_3: levels 0-1. ﻿Loss of ind function results in loss of intermediate-column neuroblasts and intermediate-column-derived neurons
- NB5_2: levels 0-1
- NB6_2: levels 0-1
- Patched: symbol Ptc; levels 0-1. ﻿Hidalgo, A. and Ingham, P. (1990). Cell patterning in the Drosophila segment: spatial regulation of the segment polarity gene patched. Development 110, 291-301   In the embryo, the distribution of Hh is regulated by the receptor Patched (Ptc).  In the absence of Hh binding, Ptc suppresses the function of Smoothened (Smo) (Taipale et al., 2002).  ﻿Although Ptc represses gsb expression in row 4 cells, this regulatory interaction is absent in row 5 cells and both genes are expressed.  ﻿Although Ptc represses gsbexpression in row 4 cells, this regulatory interaction is absent in row 5 cells and b
- Ci: symbol Ci_act; levels 0-1. Cubitus interruptus (Ci) is the downstream transcription factor of Hh signalling (Hosono et al., 2003).  Ci exists in an activatory and an inhbitory forms.  Th node Ci here represents the activatory form. Hh signalling prmotes promotes the development of VM and FB via Ci (Azpiazu et al., 1996 ; Reichmann et al.,1998).
- Ci: symbol Ci_rep; levels 0-1. Cubitus interruptus (Ci) is the downstream transcription factor of Hh signalling (Hosono et al., 2003).  Ci exists in an activatory and an inhbitory forms.  Th node Ci here represents the activatory form. Hh signalling prmotes promotes the development of VM and FB via Ci (Azpiazu et al., 1996 ; Reichmann et al.,1998).
- Fz: levels 0-1
- Smo: levels 0-1
- Arm: levels 0-1
- Pan: levels 0-1
- Rolled or MAPK, dpERK: symbol Rl; levels 0-1. Rolled (RL) is essential to the proper functioning of the RAS signalling pathway. After phosphorylation by  DSOR1 and translocation in the nucleus, RL phosphorylates PNT, enabling it to activate pathway target genes.   Cells with a loss of function in rolled, as expected, produce the same cell-death phenotype as seen in an EGF loss of function [43]
- Pointed: symbol Pnt; levels 0-1
- Gro: levels 0-1
- hh: levels 0-1. ﻿Li, X,, and Nol], M. (2993). Role of the goosebezry gene in Drosw~hila ernbryos: Maintenance of wiug/es's expression by a wingles.~-gooseb¢r±y autoregulatory loop. EMBO [ 12, 4499-- 4509.
- hkb: levels 0-1. ﻿Li, X,, and Nol], M. (2993). Role of the goosebezry gene in Drosw~hila ernbryos: Maintenance of wiug/es's expression by a wingles.~-gooseb¢r±y autoregulatory loop. EMBO [ 12, 4499-- 4509.

Logical rules
- pGro: level 1 if Rl or pGro; otherwise 0
   inputs: Rolled or MAPK, dpERK (activates), pGro (activates)
- Dr: level 1 if not vnd and not ind; otherwise 0
   inputs: ind (inhibits), vnd (inhibits)
- ind: level 1 if not vnd and not Gro; otherwise 0
   inputs: vnd (inhibits), Gro (inhibits)
- vnd: level 1 if Pnt and not ind; otherwise 0
   inputs: ind (inhibits), Pointed (activates)
- en: level 1 if Pan; otherwise 0
   inputs: Pan (activates)
- wg: level 1 if Ci_act and not Ci_rep; otherwise 0
   inputs: Ci (Ci_act) (activates), Ci (Ci_rep) (inhibits)
- gsb: level 1 if not Ptc; otherwise 0
   inputs: Patched (inhibits)
- svp: level 1 if ac or ind or vnd; otherwise 0
   inputs: ac (activates), ind (activates), vnd (activates)
- ac: level 1 if Pan and not ind; otherwise 0
   inputs: ind (inhibits), Pan (activates)
- NB7_4: level 1 if en and ac and Dr and svp; otherwise 0
   inputs: ac (activates), Dr (activates), svp (activates), en (activates)
- NB7_1: level 1 if en and vnd and ac and gsb and svp; otherwise 0
   inputs: ac (activates), vnd (activates), svp (activates), en (activates), gsb (activates)
- NB5_6: level 1 if wg and Dr and gsb; otherwise 0
   inputs: Dr (activates), wg (activates), gsb (activates)
- NB5_3: level 1 if wg and ind and svp and gsb; otherwise 0
   inputs: ind (activates), svp (activates), wg (activates), gsb (activates)
- NB5_2: level 1 if wg and vnd and gsb and svp; otherwise 0
   inputs: vnd (activates), svp (activates), wg (activates), gsb (activates)
- NB6_2: level 1 if ind and en and gsb and svp; otherwise 0
   inputs: ind (activates), svp (activates), en (activates), gsb (activates)
- Patched: level 1 if not Hh; otherwise 0
   inputs: Hh (inhibits)
   PMID 12192414
- Ci (Ci_act): level 1 if Smo and not en; otherwise 0
   inputs: Smo (activates), en (inhibits)
   PMID 8985186, PMID 9435291
- Ci (Ci_rep): level 1 if not Smo and not en; otherwise 0
   inputs: Smo (inhibits), en (inhibits)
   PMID 8985186, PMID 9435291
- Fz: level 1 if Wg; otherwise 0
   inputs: Wg (activates)
- Smo: level 1 if not Ptc; otherwise 0
   inputs: Patched (inhibits)
- Arm: level 1 if Fz; otherwise 0
   inputs: Fz (activates)
- Pan: level 1 if Arm; otherwise 0
   inputs: Arm (activates)
- Rolled or MAPK, dpERK: level 1 if Egfr; otherwise 0
   inputs: Epidermal growth factor receptor (activates)
   PMID 16600911
- Pointed: level 1 if Rl; otherwise 0
   inputs: Rolled or MAPK, dpERK (activates)
- Gro: level 1 if not pGro; otherwise 0
   inputs: pGro (inhibits)
- hh: level 1 if not Ci_rep and en; otherwise 0
   inputs: Ci (Ci_rep) (inhibits), en (activates)
- hkb: level 1 if not Gro and not gsb; otherwise 0
   inputs: Gro (inhibits), gsb (inhibits)